Alternate Carbon Metabolism in Saccharomyces cerevisiae S288C
Subsystem of iND750, a genome-scale metabolic model of Saccharomyces cerevisiae S288C. It holds 18 reactions and 23 genes.

1. 1 3 beta glucan synthase
   UDPglucose → 1 3 beta D Glucan + H+ + UDP  (cytosol)
   Genes: (ELO2 and GSC2) or (ELO2 and FKS1) or (ELO2 and FKS3)

2. L LACDm
   2 Ferricytochrome c + L-Lactate → 2 Ferrocytochrome c + Pyruvate  (mitochondria)
   Genes: CYB2

3. L sorbitol dehydrogenase  L sorbose producing, EC 1.1.1.14
   NAD+ + L Sorbitol → H+ + NADH + L Sorbose  (cytosol)
   Genes: SOR1

4. Sucrose hydrolyzing enxyme  extracellular, EC 3.2.1.26, 3.2.1.10, 2.4.1.9, 2.4.1.10, 3.2.1.48, 3.2.1.20, 2.4.1.4
   H2O + Sucrose → D-Fructose + D-Glucose  (extracellular space)
   Genes: SUC2

5. Glycogen synthase  UDPGlc
   UDPglucose → Glycogen + H+ + UDP  (cytosol)
   Genes: GSY2 or GSY1

6. Glycogen phosphorylase
   Glycogen + Phosphate → D-Glucose 1-phosphate  (cytosol)
   Genes: GPH1

7. Glycogen  starch  synthase
   H2O + UDPglucose → 1 4 alpha D Glucosyl n + H+ + UDP  (cytosol)
   Genes: GSY1 or GSY2

8. 1 4 alpha glucan branching enzyme
   1 4 alpha D Glucosyl n → Glycogen + H2O  (cytosol)
   Genes: GLC3

9. Hydroxyacylglutathione hydrolase  mitochondrial, EC 3.1.2.6
   H2O + (R)-S-Lactoylglutathione → Reduced glutathione + H+ + D-Lactate  (mitochondria)
   Genes: GLO4

10. D lactate dehydrogenase  mitochondrial
   2 Ferricytochrome c + D-Lactate → 2 Ferrocytochrome c + Pyruvate  (mitochondria)
   Genes: DLD1

11. Alpha,alpha-trehalose-phosphate synthase (UDP-forming), EC 2.4.1.15
   D-Glucose 6-phosphate + UDPglucose → H+ + Alpha,alpha'-Trehalose 6-phosphate + UDP  (cytosol)
   Genes: (TPS2 and TPS1 and TSL1) or (TPS3 and TPS2 and TPS1)

12. Trehalose-phosphatase, EC 3.1.3.12
   H2O + Alpha,alpha'-Trehalose 6-phosphate → Phosphate + Trehalose  (cytosol)
   Genes: (TPS2 and TPS1 and TSL1) or (TPS3 and TPS2 and TPS1)

13. Alpha,alpha-trehalase, EC 3.2.1.28
   H2O + Trehalose → 2 D-Glucose  (cytosol)
   Genes: NTH2 or NTH1

14. D sorbitol reductase, EC 1.1.1.72, 1.1.1.19, 1.1.1.21, 1.1.1.2
   D-Glucose + H+ + NADPH → NADP+ + D-Sorbitol  (cytosol)
   Genes: GRE3

15. D sorbitol dehydrogenase  D fructose producing, EC 1.1.1.14, 1.1.1.15
   NAD+ + D-Sorbitol → D-Fructose + H+ + NADH  (cytosol)
   Genes: SOR1

16. Alpha alpha trehalase  vacuolar, EC 3.2.1.28
   H2O + Trehalose → 2 D-Glucose  (vacuole)
   Genes: ATH1

17. Lactoylglutathione lyase, EC 4.4.1.5
   Reduced glutathione + Methylglyoxal → (R)-S-Lactoylglutathione  (cytosol)
   Genes: GLO1

18. Hydroxyacylglutathione hydrolase, EC 3.1.2.6
   H2O + (R)-S-Lactoylglutathione → Reduced glutathione + H+ + D-Lactate  (cytosol)
   Genes: GLO2

Genes: ELO2, GSC2, FKS1, FKS3, GLO1, CYB2, SOR1, GRE3, SUC2, DLD1, GLC3, GPH1, GSY2, GSY1, GLO2, GLO4, TPS2, TPS1, TSL1, TPS3, NTH2, NTH1, ATH1